Relations of Homo sapiens CNGA2 in Comparative Toxicogenomics Database, through Pathway Commons
This database curates links between chemicals and genes. Its gene-to-gene pairs are inferred by rule, often only because both genes are linked to the same chemical, so the cited papers may not show a direct effect.

CNGA2 changes the state of GCG [PMID 29070885].
CNGA2 is affected by CGP 52608 [PMID 28238834]; benzo[a]pyrene [PMID 27901495].
CNGA2 is in a complex with RORA.